Sensing of DNA Double Strand Breaks

Organism: Homo sapiens
Source: Reactome R-HSA-5693548

Detection of DNA double-strand breaks (DSBs) involves sensor proteins of the MRN complex, composed of MRE11A, RAD50 and NBN (NBS1). Binding of the MRN complex to DNA DSBs activates ATM-dependent DNA damage signaling cascade, by promoting KAT5 (Tip60) mediated acetylation of ATM and subsequent ATM autophosphorylation. Activated ATM triggers and coordinates recruitment of repair proteins to DNA DSBs (Beamish et al. 2002, Thompson and Schild 2002, Bakkenist et al. 2003, Lee and Paull 2005, Sun et al. 2005, Sun et al. 2007, Ciccia and Elledge 2010).
References, PMID: 12427531, 16141325, 20965415, 12556884, 15790808, 17923702, 12034743

Parent pathway: DNA Double Strand Break Response

Steps in order:

Step 1. NBN binds KPNA2
Reaction: NBN + KPNA2 => NBN:KPNA2
Location: cytosol
In the cytosol, NBN (NBS1) binds KPNA2, an importin alpha family member. The armadillo repeats of KPNA2 and a nuclear localization signal (NLS) of NBN are involved in the interaction (Tseng et al. 2005).
Where:
  NBN:KPNA2 = complex of NBN, KPNA2
References, PMID: 16188882
Leads to: step 2

Step 2. KPNA2 translocates NBN to the nucleus
Reaction: NBN:KPNA2 [cytosol] => KPNA2 [nucleoplasm] + NBN [nucleoplasm]
KPNA2 facilitates the translocation of NBN (NBS1) to the nucleus, thereby making NBN available for the formation of MRN complexes in response to DNA double-strand breaks (DSBs) (Tseng et al. 2005).
References, PMID: 16188882
Leads to: step 4

Step 3. Formation of RAD50:MRE11 complex
Reaction: MRE11A + RAD50 => RAD50:MRE11A
Location: nucleoplasm
MRE11 has both manganese dependent ssDNA 3'->5' exonuclease and endonuclease activities. MRE11 associates with RAD50, resulting in increased 3'-5' exonuclease activity (Dolganov et al. 1996, Paull and Gellert 1998).
Where:
  RAD50:MRE11A = complex of MRE11A, RAD50
References, PMID: 8756642, 9651580
Leads to: step 4

Step 4. Association of RAD50:MRE11A complex with NBN (NBS1) via MRE11A interaction
Reaction: NBN + RAD50:MRE11A => MRN
Location: nucleoplasm
NBN (NBS1) binds MRE11A:RAD50 complex to form the evolutionarily conserved MRN complex (Trujillo et al. 1998).
Where:
  MRN = complex of MRE11A, NBN, RAD50
References, PMID: 9705271
Leads to: step 6

Step 5. DSB inducing agents induce double strand DNA breaks
Reaction: DSB inducing agents + Double Strand DNA => DNA double-strand break ends
Location: nucleoplasm
Reactive oxygen species (ROS) induce DNA double-strand breaks (DSBs) (Yu and Anderson 1997) in cells undergoing oxidative stress. In addition to ROS, DSBs can also be directly generated by ionizing radiation. Agents that interfere with the progression of replication forks, such as topoisomerase poisons used in chemotherapy, induce DSBs indirectly (Curtin 2012).
Where:
  DSB inducing agents = any of ROS, alpha-particle, proton, e-, X-ray, photon
  ROS = reactive oxygen species
  e- = electron
  X-ray = photon
References, PMID: 23175119, 9357549
Leads to: step 6

Step 6. MRN complex binds DNA double strand breaks
Reaction: DNA double-strand break ends + MRN => DNA DSBs:MRN
Location: nucleoplasm
The MRN complex (MRE11A:RAD50:NBN) binds to DNA ends found at double-strand breaks (DNA DSBs) (Lee and Paull 2005). In budding yeast, the Mre11:Rad50:Xrs2 complex, homologous to human MRN, rapidly localizes to DNA breaks (Shroff et al. 2004, Lisby et al. 2004).
Where:
  DNA DSBs:MRN = complex of DNA double-strand break ends, MRN
References, PMID: 15458641, 15790808, 15369670
Leads to: step 7
Leads on, in another pathway, to: HDR through MMEJ (alt-NHEJ); MRN complex binds RBBP8 (in HDR through MMEJ (alt-NHEJ))

Step 7. MRN complex bound to DNA ends recruits ATM
Reaction: DNA DSBs:MRN + ATM dimer:KAT5 => DNA DSBs:MRN:ATM dimer:KAT5
Location: nucleoplasm
Activation of ATM kinase in response to DNA damage in the form of DNA double-strand breaks (DSBs) requires association of ATM dimers with the MRN complex bound to DNA ends. MRN subunit RAD50 is essential for ATM dimer binding (Lee and Paull 2005, Wu et al. 2007). ATM dimer exists in a preformed complex with KAT5 (Tip60) histone acetyltransferase (Sun et al. 2005).
Where:
  ATM dimer:KAT5 = complex of KAT5, dimeric ATM kinase
  dimeric ATM kinase = complex of 2 ATM
  DNA DSBs:MRN:ATM dimer:KAT5 = complex of dimeric ATM kinase, KAT5, DNA DSBs:MRN
References, PMID: 16141325, 15790808, 17694070
Leads to: step 8

Step 8. KAT5 acetylates ATM at DNA DSBs
Reaction: 2 Ac-CoA + DNA DSBs:MRN:ATM dimer:KAT5 => DNA DSBs:MRN:Ac-K3016-ATM dimer:KAT5 + 2 CoA
Location: nucleoplasm
Catalyst: DNA DSBs:MRN:ATM dimer:KAT5, acetyltransferase activity (active unit: KAT5) (EC 2.3.1)
The histone acetyltransferase Tip60 (KAT5), in addition to forming a histone acetyltransferase complex with NuA4, forms another complex with ATM dimers. The ATM dimer:KAT5 complex is formed in the absence of DNA damage, but the acetyltransferase activity of KAT5 is activated by double-strand DNA breaks (DNA DSBs) (Sun et al. 2005). In response to DNA DSBs, the MRN complex targets KAT5 to chromatin, where KAT5 associates with histone H3 trimethylated on lysine 10 (commonly known as H3K9me3 mark). Besides the MRN complex, the ability of KAT5 to access H3K9me3 depends on the DNA damage-induced displacement of HP1beta (CBX1) from H3K9me3 (Ayoub et al. 2008). Binding to H3K9me3 activates the acetyltransferase activity of KAT5 (Sun et al. 2009). KAT5 acetylates ATM on lysine residue K3016 in the highly conserved C-terminal FATC domain of ATM. ATM acetylation is needed for the activation of ATM kinase activity in response to DNA damage (Sun et al. 2007).
Where:
  Ac-CoA = acetyl-CoA(4-)
  DNA DSBs:MRN:Ac-K3016-ATM dimer:KAT5 = complex of KAT5, Ac-K3016-ATM dimer, DNA DSBs:MRN
  Ac-K3016-ATM dimer = complex of 2 Ac-K3016-ATM
  Ac-K3016-ATM: with N6-acetyl-L-lysine at 3016
  CoA = coenzyme A(4-)
References, PMID: 16141325, 18438399, 19783983, 17923702
Leads to: step 9

Step 9. MRN activates ATM
Reaction: DNA DSBs:MRN:Ac-K3016-ATM dimer:KAT5 + 2 ATP => 2 ADP + DNA DSBs:MRN:p-S1981,Ac-K3016-ATM:KAT5 + p-S1981,Ac-K3016-ATM
Location: nucleoplasm
Catalyst: DNA DSBs:MRN:Ac-K3016-ATM dimer:KAT5, protein serine/threonine kinase activity (active unit: Ac-K3016-ATM dimer) (EC 2.7.11.-)
MRN promotes dissociation of ATM dimers to ATM monomers which is accompanied by ATM trans-autophosphorylation on serine residue S1981 (Bakkenist et al. 2003, Du et al. 2014). ATM autophosphorylation at serine residues S367 and S1893 is also implicated in ATM activation (Kozlov et al. 2006). Dissociation of ATM dimers requires the ATP-dependent DNA-helicase activity of the MRN subunit RAD50 (Lee and Paull 2005). KAT5 (Tip60)-mediated acetylation of ATM dimers at lysine K3016 is a prerequisite for ATM kinase activity (Sun et al. 2007). Upon the dissociation of ATM dimers induced by DNA double-strand breaks (DSBs), a fraction of activated ATM is retained at DSB sites, co-localizing with the MRN complex (Andegeko et al. 2001, Uziel et al. 2003) at ionizing radiation-induced foci (IRIF). MRN facilitates the binding of a portion of ATM substrates to ATM (Lee and Paull 2004).
After DSBs are repaired, ATM is dephosphorylated by an unidentified PP2A phosphatase complex, leading to dimer reformation (Goodarzi et al. 2004).
Where:
  DNA DSBs:MRN:p-S1981,Ac-K3016-ATM:KAT5 = complex of KAT5, p-S1981,Ac-K3016-ATM, DNA DSBs:MRN
  p-S1981,Ac-K3016-ATM: with O-phospho-L-serine at 1981, N6-acetyl-L-lysine at 3016
References, PMID: 15510216, 16858402, 25240135, 12556884, 15064416, 11454856, 14532133, 15790808, 17923702
Leads on, in another pathway, to: Phosphorylation of COP1 at Ser-387 by ATM (in Autodegradation of the E3 ubiquitin ligase COP1); ATM phosphorylates MDM2 (in Stabilization of p53); ATM phosphorylates TP53 at S15 (in Recruitment and ATM-mediated phosphorylation of repair and signaling proteins at DNA double strand breaks); ATM phosphorylates NBN (in Recruitment and ATM-mediated phosphorylation of repair and signaling proteins at DNA double strand breaks); ATM phosphorylates PIDD1 (in TP53 Regulates Transcription of Caspase Activators and Caspases); Recruitment and ATM-mediated phosphorylation of repair and signaling proteins at DNA double strand breaks; ATM phosphorylates TTC5 (in Regulation of TP53 Activity through Methylation); Activated ATM phosphorylates ABL1 (in Recruitment and ATM-mediated phosphorylation of repair and signaling proteins at DNA double strand breaks); ATM phosphorylates ZNF420 (in TP53 Regulates Transcription of Genes Involved in Cytochrome C Release); ATM phosphorylates DYRK2 (in Regulation of TP53 Activity through Phosphorylation)

Members (6): ATM, KAT5, KPNA2, MRE11, NBN, RAD50